# PARVA
Type: protein
Organism: Homo sapiens
Identifier: Q9NVD7
Protein name: Alpha-parvin

Curated causal relations that act on it:
1. MAPK1 (Mitogen-activated protein kinase 1) up-regulates the activity of PARVA by phosphorylation at Ser4 (sPQKSPSV), Ser8 (MATSPQKsPSVPKSP).
  Evidence (PMID 22955285; Homo sapiens): Actopaxin (alpha-parvin) is a paxillin, integrin-linked kinase, and F-actin binding focal adhesion protein with several serine phosphorylation sites in the amino terminus that contribute to the regulation of cell spreading and migration. Actopaxin phosphorylation of Ser4/8 enhances cell migration whereas a nonphosphorylatable (Quint) mutant suppresses migration in U2OS osteosarcoma cells (7).